# PSMD14
Organism: Homo sapiens
Identifier: O00487
Protein name: Ubiquitin C-terminal hydrolase PSMD14

Regulation collected from pathway and interaction resources:
Signalling regulators without a cited paper, each inhibits PSMD14: SNCA [Wang]
FOXP3 (Forkhead box protein P3) regulates transcription of PSMD14 [HTRIdb; PMID 20554955]
Small molecules without a cited paper, each acts on PSMD14: 11556711, 25183872, 387447 [CancerDrugsDB]
Binding partners, no direction known: ADRM1 [HINT, HPRD, Wang; PMID 17139257, 26496610, 33961781]; DPY30 [HuRI, IntAct; PMID 25416956, 32296183]; MITF [BioGRID, Lit-BM-17, NetPath; PMID 20058232]; PAAF1 [SPIKE, Wang; PMID 17145710, 17353931]; PSMC1 [HINT, Wang; PMID 19615732, 26496610, 27791164, 29636472, 30479383, 32783951, 35477760]; PSMC2 [HINT, Wang; PMID 19615732, 26496610, 27791164, 29636472, 30479383, 35477760, 35858375]; PSMC3 [HINT, Wang; PMID 26496610, 27791164, 29636472, 30479383, 32783951, 33961781, 35477760, 35858375]; PSMC4 [HINT, Wang; PMID 26496610, 27428775, 27791164, 28292943, 28541292, 29636472, 30479383, 32783951, 33961781, 35271311, 35477760, 35858375]; PSMC5 [HINT, Wang; PMID 26496610, 27791164, 28292943, 28541292, 29636472, 30479383, 32783951, 33961781, 35477760, 35858375]; PSMC6 [HINT, Wang; PMID 26496610, 27428775, 27791164, 28292943, 28541292, 29636472, 30479383, 32783951, 35477760, 35858375]; PSMD1 [HINT, Wang; PMID 19615732, 26496610, 27342858, 27428775, 27791164, 28292943, 28541292, 29636472, 30479383, 32783951, 35477760, 35858375]; PSMD10 [HINT, Wang; PMID 19615732, 26496610, 33961781]; PSMD11 [HINT, Wang; PMID 19615732, 26496610, 27342858, 27428775, 27791164, 28292943, 28541292, 29636472, 30479383, 32783951, 35477760, 35858375]; PSMD12 [HINT, Wang; PMID 19615732, 26496610, 27342858, 27428775, 27791164, 28292943, 28541292, 29636472, 30479383, 32783951, 33961781, 35271311, 35477760, 35858375]; PSMD13 [HINT, IntAct, SPIKE, Wang; PMID 17353931, 26496610, 27342858, 27428775, 27791164, 28292943, 29636472, 30479383, 32783951, 33961781, 35477760, 35858375]; PSMD2 [HINT, Wang; PMID 26496610, 33961781]; PSMD3 [HINT, Wang; PMID 19615732, 26496610, 27342858, 27428775, 27791164, 28292943, 29636472, 30479383, 33961781, 35477760, 35858375]; PSMD4 [HINT, Wang; PMID 26496610, 27342858, 27428775, 27791164, 28292943, 29636472, 30479383, 32783951, 33961781, 35477760, 35858375]; PSMD5 [HINT, Wang; PMID 19490896, 33961781]; PSMD6 [HINT, IntAct, SPIKE, Wang; PMID 17353931, 19615732, 26496610, 27791164, 28292943, 29636472, 30479383, 32783951, 17145710]; PSMD7 [HINT, HuRI, IntAct, Wang; PMID 19615732, 26496610, 27342858, 27428775, 27791164, 28292943, 28541292, 29636472, 30479383, 32783951, 33961781, 35477760, 35858375, 25416956, 32296183]; PSMD8 [HINT, Wang; PMID 19615732, 26496610, 27342858, 27428775, 27791164, 28292943, 28541292, 29636472, 30479383, 32783951, 35477760, 35858375]; RAD23B [SPIKE, Wang; PMID 16713569]; UCHL5 [HINT, Wang; PMID 18922472, 19490896, 19615732, 26496610, 33961781]

Intercellular roles and location: ecm, intracellular, receptor
NetPath pathways: Receptor activator of nuclear factor kappa-B ligand (RANKL)